GDF1 (Homo sapiens): relations recorded in Comparative Toxicogenomics Database
Gene-to-gene relations here were derived automatically, often by joining two papers through a shared chemical. They need not mean that one gene acts on the other.

GDF1 has its expression controlled by SHC1 [PMID 26537450, 33360347]; SIRT1 [PMID 33360347]; SP1 [PMID 33360347]; TNF [PMID 16173061]; TP53 [PMID 15016801].
GDF1 is affected by 2-naphthylamine [PMID 18247414]; 5-fluorouracil; Delta(9)-tetrahydrocannabinol [PMID 29691375]; N-acetyl-L-cysteine [PMID 33360347]; Nicotine [PMID 18247414]; Resveratrol [PMID 12002526]; benzo[a]pyrene [PMID 18247414, 27901495]; bis(2-chloroethyl) sulfide; cisplatin [PMID 27392435]; doxorubicin [PMID 29803840]; folic acid [PMID 26537450, 33360347]; hydrogen peroxide [PMID 33360347]; lead(0) [PMID 28903495]; permethrin [PMID 37047231]; picene [PMID 32251684]; sodium arsenite [PMID 26537450, 33360347]; sunitinib [PMID 31533062]; valproic acid [PMID 29154799].
GDF1 is in a complex with SP1.